# SYNJ2
Class: enzyme
Family: Inositol polyphosphate phosphatases
Genes: human SYNJ2; mouse Synj2; rat Synj2

Ligands:
1. example 15 [WO2015079413] (inhibitor, inhibition; pIC50 6.1; human)